STRN: innate immunity interactions
Curated in InnateDB. Organism: Homo sapiens.

- STRN interacts with ELAVL1 (physical association; STRN rna). anti bait coimmunoprecipitation, epithelial cell, cervical cell line, PMID 19322201